(S)-8-oxocitronellyl enol (cpd38544) in ModelSEED biochemistry

formula C10H16O2, charge 0; SMILES C/C(C=O)=C\CC[C@H](C)/C=C/O; InChIKey CUVKIWGKVWHEEO-BVRNBXKUSA-N

Synonyms: (2E,6S,7E)-8-hydroxy-2,6-dimethylocta-2,7-dienal

MetaCyc CPD-22362; ChEBI 144481

Formed in:
- NADPH + H+ + 8-Oxogeranial => NADP + (S)-8-oxocitronellyl enol (rxn55286)
- NADH + H+ + 8-Oxogeranial => NAD + (S)-8-oxocitronellyl enol (rxn55287)
Consumed in:
- (S)-8-oxocitronellyl enol => (+)-cis,trans-nepetalactol (rxn55050)
- (S)-8-oxocitronellyl enol => cis-cis-nepetalactol (rxn55051)
- NAD-P-OR-NOP + (S)-8-oxocitronellyl enol <=> H+ + 8-Oxogeranial + NADH-P-OR-NOP (rxn60701)